# Histidinol-phosphatase (HIS2, YFR025C, UniProt P38635); also called HolPase

Organism: Saccharomyces cerevisiae S288C
EC: 3.1.3.15
Location: Cytoplasmic
General function: Involved in histidinol-phosphatase activity
Specific function: L-histidinol phosphate + H(2)O = L-histidinol + phosphate

## Pathways
Histidine Biosynthesis (PW002418); Histidine metabolism (ec00340)

## Reactions
L-histidinol phosphate + water => L-histidinol + phosphate
L-histidinol phosphate + water => phosphate + L-histidinol

## Metabolites
L-histidinol phosphate; L-histidinol; water; phosphate

## Gene Ontology
Function: hydrolase activity; hydrolase activity, acting on ester bonds; phosphoric ester hydrolase activity; phosphatase activity; histidinol-phosphatase activity; catalytic activity
Process: cellular metabolic process; cellular amino acid and derivative metabolic process; cellular amino acid metabolic process; histidine family amino acid metabolic process; histidine metabolic process; histidine biosynthetic process; metabolic process

## References
PMID 8056323, PMID 8686381, PMID 7670463, PMID 14562106